AGPAT4 (Homo sapiens): relations recorded in Comparative Toxicogenomics Database
Gene-to-gene relations here were derived automatically, often by joining two papers through a shared chemical. They need not mean that one gene acts on the other.

AGPAT4 is affected by 17beta-estradiol [PMID 17404688]; 2-methylcholine [PMID 21179406]; 4,4'-sulfonyldiphenol [PMID 31601247]; 4-\{[(5,5,8,8-tetramethyl-5,6,7,8-tetrahydronaphthalen-2-yl)carbonyl]amino\}benzoic acid [PMID 16982809]; Arsenic Trioxide [PMID 21461292]; CGP 52608 [PMID 28238834]; Lactic Acid [PMID 30851411]; Rosiglitazone [PMID 16982809]; all-trans-retinoic acid [PMID 33167477]; aristolochic acid A [PMID 33212167]; benzo[a]pyrene [PMID 20064835, 27901495]; benzo[a]pyrene diol epoxide I [PMID 20382639]; bis(2-ethylhexyl) phthalate [PMID 31163220]; bisphenol A [PMID 25047013, 26063408, 29933238, 30816183, 31601247, 34947998]; cisplatin [PMID 27392435]; copper(II) sulfate [PMID 19549813]; dexamethasone [PMID 25047013]; doxorubicin [PMID 29803840]; fulvestrant [PMID 31601247]; methylmercury chloride [PMID 28001369]; potassium chromate [PMID 22714537]; progesterone [PMID 17404688]; silicon dioxide [PMID 25895662]; sodium arsenite [PMID 28589171]; valproic acid [PMID 23179753, 25064622, 25979313, 28001369, 29154799].
AGPAT4 is in a complex with RORA.